MNXR115210: histidine kinase

Reaction: Protein histidine + ATP = ADP + a [protein]-N-phospho-L-histidine
Not balanced or not checked.
EC numbers: 2.7.13.3 (histidine kinase)

The same reaction in each source database:
- MetaCyc 2.7.13.3-RXN: a [protein]-L-histidine + ATP => a [protein]-N-phospho-L-histidine + ADP + H+
